Compound: 4-Chloro-2-methylphenol
KEGG compound C03359

[Properties]
Formula: C7H7ClO
Exact mass: 142.0185
Mol weight: 142.58

[Reactions]
(S)-2-(4-Chloro-2-methylphenoxy)propanoate + 2-Oxoglutarate + Oxygen <=> 4-Chloro-2-methylphenol + Pyruvate + Succinate + CO2 (R10527, EC 1.14.11.43)
Mecoprop-P + 2-Oxoglutarate + Oxygen <=> 4-Chloro-2-methylphenol + Pyruvate + Succinate + CO2 (R10539, EC 1.14.11.44)

[Cross-references]
CAS: 1570-64-5
PubChem: 6197
ChEBI: 1800
PDB-CCD: MZG[PDBj]
NIKKAJI: J33.994F
